Pathway figure: Oxidative damage induced by lipid droplet accumulation impairs the physiological osteogenesis-osteoclasis balance on titanium surface in hyperlipidemia
Paper: Lipid droplet accumulation impairs osseointegration by disturbing the osteogenesis-osteoclasis balance on titanium implant surface in hyperlipidemia. Ya-nan Wang, et al. BMC Oral Health. 2025;25(NA). PMC12117928, F8
Automatic matches of the figure's words to Homo sapiens gene names (unchecked): XK, NLRP1, ALPP, ATHS, SLPI, CCL27, ATRNL1, PDLIM3, NAT10, ASRGL1, BTF3P11, TNFRSF11B, IL1A, IL1B, IL6, TNF, TNFSF11

Caption: Oxidative damage induced by lipid droplet accumulation impairs the physiological osteogenesis-osteoclasis balance on titanium surface in hyperlipidemia. ERS and mitochondrial damage induced by lipid droplet accumulation in hyperlipidemia tends to form a vicious cycle network and promotes the expression of inflammatory factors in peri-implant tissues, which further dramatically drives osteoclastogenesis and inhibits osteogenesis on titanium implant surface. After local application of NAC, the ROS level is downregulated, which effectively activates the Wnt/β-catenin signaling pathway and inhibits the RANKL/NF-κB signaling pathway to alleviate the osteogenesis-osteoclasis imbalance, thereby ultimately facilitating the Ti implant osseointegration in hyperlipidemia. MDA, malondialdehyde; ROS, reactive oxygen species; ERS, endoplasmic reticulum stress; IL-1β, interleukin-1β; IL-6, interleukin-6; TNF-α, tumor necrosis factor-α; RANKL, receptor activator of nuclear factor-κ B ligand; IM, implant; NAC, N-acetyl-L-cysteine, a ROS antagonist; non-p-β-catenin, non-phospho-β-catenin; DNA, deoxyribonucleic acid; ALP, alkaline phosphatase; OPG, osteoprotegerin; COLI, collagen type I
